RKM1 (SGD:S000006129)
Organism: Saccharomyces cerevisiae S288C
Type: Gene Ontology causal activity model

Annotated activities:
- RKM1 acts in peptidyl-lysine monomethylation (input RPS18A) [mutant phenotype: PMID 22522802]
- RKM1 acts in peptidyl-lysine monomethylation (input RPS18B) [mutant phenotype: PMID 22522802]
- RKM1 acts in peptidyl-lysine dimethylation (input RPL23B) [mutant phenotype: PMID 16096273]
- RKM1 acts in peptidyl-lysine dimethylation (input RPL23A) [direct assay: PMID 16096273]
- RKM1 has protein-lysine N-methyltransferase activity; input RPL23A [direct assay: PMID 16096273]
- RKM1 has protein-lysine N-methyltransferase activity; input RPL23B [mutant phenotype: PMID 16096273]
Other statements:
- RKM1 (located in cytoplasm) [high throughput direct assay: PMID 14562095]
- RKM1 (located in nucleus) [high throughput direct assay: PMID 14562095]